Mir21a (MGI:MGI:2676885)
Organism: Mus musculus
Type: Gene Ontology causal activity model

Annotated activities:
- Mir21a acts causally upstream of or within cellular response to transforming growth factor beta stimulus [expression pattern: PMID 24391219]
- Mir21a acts causally upstream of or within positive regulation of type II interferon production [mutant phenotype: PMID 22517757]
- Mir21a acts causally upstream of or within regulation of gene expression [direct assay: PMID 18556655]
- Mir21a acts causally upstream of or within cellular response to decreased oxygen levels [expression pattern: PMID 19147652]
- Mir21a acts causally upstream of or within response to bacterium [expression pattern: PMID 24205035]
- Mir21a acts causally upstream of or within miRNA-mediated post-transcriptional gene silencing [expression pattern: PMID 19147652]
- Mir21a acts causally upstream of or within positive regulation of cell growth [direct assay: PMID 24391219]
- Mir21a acts causally upstream of or within response to oxygen levels [direct assay: PMID 18723672]
- Mir21a acts causally upstream of or within response to muscle activity [direct assay: PMID 20086200]
- Mir21a acts causally upstream of or within cellular response to granulocyte macrophage colony-stimulating factor stimulus [expression pattern: PMID 24391219]
- Mir21a acts causally upstream of or within cellular response to interleukin-6 [expression pattern: PMID 24391219]
- Mir21a acts causally upstream of or within cellular response to leukemia inhibitory factor [expression pattern: PMID 20439489]
- Mir21a acts causally upstream of or within cellular response to dexamethasone stimulus [expression pattern: PMID 24391219]
- Mir21a acts causally upstream of or within negative regulation of gene expression [mutant phenotype: PMID 19147652]
- Mir21a acts causally upstream of or within female pregnancy [direct assay: PMID 18556655]
- Mir21a acts causally upstream of or within inflammatory response to antigenic stimulus [direct assay: PMID 22517757]
Other statements:
- Mir21a (part of RISC complex) [direct assay: PMID 23185045]